DDX39B: pathway-derived functional interactions
Reactome functional interaction network. Organism: Homo sapiens.

DDX39B acts on [catalysis, same complex, shared input] ACIN1, AQR, BCAS2, BUD13, BUD31, CACTIN, CASC3, CCDC12, CDC5L, CRNKL1, CTNNBL1, CWC15, CWC22, CWC25, CWC27, DDX41, DHX16, DHX35, DHX38, DHX8, EIF4A3, FAM32A, FAM50A, GPATCH1, GPKOW, HSPA8, ISY1, MAGOH, MAGOHB, MFAP1, NSRP1, PLRG1, PNN, PPIE, PPIG, PPIL1, PPIL2, PPIL3, PPIL4, PPWD1, PRCC, PRKRIP1, PRPF18, PRPF19, PRPF38A, RBM22, RBM8A, RBMX2, RNF113A, RNPS1, SAP18, SDE2, SLU7, SNIP1, SNW1, STEEP1, SYF2, UBL5, UPF3B, WBP4, WDR70, XAB2, YJU2, ZMAT2, ZNF830.
DDX39B acts on [catalysis, shared input] C9ORF78, LENG1, NKAP, NXF1, NXF2, NXT1.
DDX39B acts on and is acted on by [catalysis, same complex, shared input] PQBP1, WBP11.
DDX39B is acted on by [catalysis, same complex, shared input] CLP1, CPSF6, CPSF7, NUDT21, PCF11.
DDX39B is functionally linked, without direction, to [same complex, shared input] ALYREF, CDC40, CHERP, CHTOP, CPSF1, CPSF2, CPSF3, CPSF4, CSTF1, CSTF2, CSTF2T, CSTF3, DDX23, DDX42, DDX46, DDX5, DHX15, DHX9, EFTUD2, FIP1L1, FUS, GTF2F1, GTF2F2, HNRNPA1, HNRNPA2B1, HNRNPA3, HNRNPC, HNRNPD, HNRNPF, HNRNPH1, HNRNPH2, HNRNPK, HNRNPL, HNRNPM, HNRNPR, HNRNPU, IK, LSM2, LSM3, LSM4, LSM5, LSM6, LSM7, LSM8, MTREX, NCBP1, NCBP2, PABPN1, PAPOLA, PCBP1, PCBP2, PHF5A, POLDIP3, POLR2A, POLR2B, POLR2C, POLR2D, POLR2E, POLR2F, POLR2G, POLR2H, POLR2I, POLR2J, POLR2K, POLR2L, PPIH, PRP4K, PRPF3, PRPF31, PRPF4, PRPF40A, PRPF6, PRPF8, PTBP1, PUF60, RBM10, RBM17, RBM25, RBM39, RBM42, RBM5, RBMX, SARNP, SART1, SF3A1, SF3A2, SF3A3, SF3B1, SF3B2, SF3B3, SF3B4, SF3B5, SF3B6, SMNDC1, SMU1, SNRNP200, SNRNP27, SNRNP40, SNRNP70, SNRPA, SNRPA1, SNRPB, SNRPB2, SNRPC, SNRPD1, SNRPD2, SNRPD3, SNRPE, SNRPF, SNRPG, SNRPN, SNU13, SRRM1, SRRM2, SRRT, SRSF1, SRSF10, SRSF11, SRSF12, SRSF2, SRSF3, SRSF4, SRSF5, SRSF6, SRSF7, SRSF8, SRSF9, SYMPK, TCERG1, THOC1, THOC2, THOC3, THOC5, THOC6, THOC7, TRA2B, TXNL4A, U2AF1, U2AF1L4, U2AF2, U2SURP, USP39, WDR33, YBX1, ZC3H11A.
DDX39B is functionally linked, without direction, to [shared input] CCAR1, DNAJC8, HTATSF1, PPP1R8, SUGP1.